MNXR161862: Phospholipid: diacylglycerol acyltransferase (18:1(9Z)/16:0/16:0)

Reaction: Phosphatidylethanolamine(18:0/16:0) + 1,2-Diacyl-sn-glycerol (1-(9Z)-octadecenoyl,2-hexadecanoyl, 18:1(9Z)/16:0) = Triacylglycerol (18:1(9Z)/16:0/16:0) + 1-octadecanoyl-sn-glycero-3-phosphoethanolamine
Not balanced or not checked.
Compounds:
- Phosphatidylethanolamine(18:0/16:0) (MNXM1093867; biggM:pe180160)
- 1,2-Diacyl-sn-glycerol (1-(9Z)-octadecenoyl,2-hexadecanoyl, 18:1(9Z)/16:0) (MNXM146745; biggM:12dgr1819Z160)
- Triacylglycerol (18:1(9Z)/16:0/16:0) (MNXM1094214; biggM:tag1819Z160160)
- 1-octadecanoyl-sn-glycero-3-phosphoethanolamine (MNXM722840; chebi:75036), C23H48NO7P, charge 0, SMILES CCCCCCCCCCCCCCCCCC(=O)OC[C@@H](O)COP(=O)([O-])OCC[NH3+]

The same reaction in each source database:
- BiGG PLDAGAT_OLE_PALM_PALM_PE_12_c (Phospholipid: diacylglycerol acyltransferase (18:1(9Z)/16:0/16:0)): 1-Acyl-sn-glycero-3-phosphoethanolamine (n-C18:0) + Triacylglycerol (18:1(9Z)/16:0/16:0) = 1,2-Diacyl-sn-glycerol (1-(9Z)-octadecenoyl,2-hexadecanoyl, 18:1(9Z)/16:0) + Phosphatidylethanolamine(18:0/16:0)
